# BCR
Organism: Homo sapiens
Modification: phosphorylation
Protein name: Breakpoint cluster region protein

Substrates and sites (the sources may list a subunit or partner of the modifying enzyme):
1. AFDN: Thr893 [HPRD, KEA, PhosphoSite, phosphoELM; PMID 12808105]; Thr908 [KEA; PMID 12808105]; Thr909 [PhosphoSite]
2. PPARG: Ser112 [SIGNOR, Sparser; PMID 19023129]
3. YWHAQ: Ser232 [HPRD, KEA, PhosphoSite, SIGNOR, phosphoELM; PMID 18669648, 18691976, 19415658, 19664995, 20068231, 9360956, 16045749, 17081983, 98030561]
4. YWHAZ: Thr232 [HPRD, KEA, PhosphoSite, SIGNOR, phosphoELM; PMID 9360956, 16045749]